corylin
Mus musculus, Comparative Toxicogenomics Database, MeSH C459211

Interactions in context:
- [Lipopolysaccharides results in increased susceptibility to corylin] which results in increased activity of and results in increased cleavage of CASP1 protein (PMID 38969277)
- [Lipopolysaccharides results in increased susceptibility to corylin] which results in increased expression of IL1B protein (PMID 38969277)
